Ligand: APC
Organism: Homo sapiens
Protein name: Adenomatous polyposis coli protein

Receptors in cell-cell communication lists:
- PROCR (Endothelial protein C receptor): listed by Cellinker (via LIANA)